Pathway figure: Biosynthetic pathway of (S)-PED through a multi-enzyme coupled system containing SCRII, A258F/GDH, and XYN2
Paper: Efficient production of (S)-1-phenyl-1,2-ethanediol using xylan as co-substrate by a coupled multi-enzyme Escherichia coli system. Junchao Rao, et al. Microb Cell Fact. 2020;19:87. PMC7137420, F1
Candidate Homo sapiens genes, from OCR of the figure and alias matching: RBMS1, DECR1, GLUD1, UGDH, H6PD, CRYL1, DGCR2, ABCB6

Caption: The biosynthetic pathway of (S)-PED through a multi-enzyme coupled system containing SCRII, A258F/GDH, and XYN2
